RA_APL_model_13Aug2024 (GINsim logical model, repository bnediction/scbolt)

This model was designed to study the main features of resistance to Retinoic Acid (RA) treatment applied to Acute Promyelocytic Leukemia (APL) cells [1, 2, 3].
Briefly, acute Promyelocytic Leukaemia (APL) results from an aberrant chromosomal translocation involving the Retinoic Acid Receptor Alpha (RARA) gene, most frequently with the Promyelocytic Leukaemia (PML) or Promyelocytic Leukaemia Zinc Finger (PLZF) gene. These oncoproteins block the normal haematopoietic differentiation program and promote aberrant proliferative promyelocytes.

A differentiation therapy based on high doses of Retinoic Acid (RA) is successful in most of the PML::RARA patients, while PLZF::RARA patients frequently display treatment resistance and relapse.

Previously published computational models [4, 5, 6, 7] focused on haematopoietic specification processes  were used for the model construction. The resulting model integrates signalling, transcriptional and epigenetic regulatory mechanisms, thereby capturing the key  activities of the two fusion proteins, as well as of their wild type counterpart, which underly cell responses to physiological and pharmacological RA treatments.

More specifically, an analysis of single cell omics data (RNAseq and ATACseq data) for RA-treated versus control cells from an APL mouse model expressing the PLZF::RARA translocation revealed a potential role for EZH2 non canonical epigenetic activity sustaining RA-resistance [8], which could be assessed using this model.

The stable states of the model recapitulate the main phenotypes of the APL subtypes and their different responses to RA.


Species
- Retinoic Acid: symbol RA; levels 0-2; fixed. RA node represents the Retinoic Acid molecule [1]. It has hormonal effects inducing differentiation on hematopoietic cells, which is mediated mostly by the transcriptional activation of receptors complexes (RAR/RXR) bound to the Retinoic Acid Receptor Elements (RARE) in specific genes [2]. The All Trans Retinoic Acid is used as a therapeutic agent, usually in combination with chemotherapy or arsenic trioxide (ATO) to treat Acute Promyelocytic Leukaemia [3]. It is the only multilevel node in the network.  Considered as an input, its initial level is maintained during each simulation, correspond
- PML::RARA fusion gene: symbol PML_RARAg; levels 0-1; fixed. PML_RARAg node represents the fusion gene that results from the aberrant translocation t(15;17) involving the promyelocytic leukemia (PML) gene and the retinoic acid receptor alpha (RARA) gene [1]. It interferes with the normal RARA signalling and blocks myeloid differentiation leading to the accumulation of promyelocytes [2]. This fusion is associated with a form of Acute Promyelocytic Leukaemia which is primarily sensitive and responsive to the Retinoic Acid treatment in combination with chemotherapy or arsenic trioxide [3]. It is an input node denoting the presence of the fusion gene.
- PLZF::RARA fusion gene: symbol PLZF_RARAg; levels 0-1; fixed. PLZF_RARAg node represents the fusion gene that results from the aberrant translocation t(11;17) involving the promyelocytic leukemia zinc finger (PLZF) gene and the retinoic acid receptor alpha (RARA) gene [1]. It interferes with the normal RARA signalling and blocks myeloid differentiation leading to the accumulation of promyelocytes. This fusion is associated with a form of Acute Promyelocytic Leukaemia which is primarily resistant to the Retinoic Acid treatment [2, 3]. It is an input node denoting the presence of the fusion gene.
- Retinoic Acid Receptor: symbol RARA; levels 0-1. RARA node represents the Retinoic Acid Receptor protein subunit [1]. It forms heterodimers with RXR subunits and bind to the RARE of specific genes. In the absence of RA the complex recruits co-repressors such as SMRT, NCOR1 and PRC2 to silence targets genes. Upon RA binding, co-activators such as NCOA1 and RAC3 are recruited, and the transcription of the target genes is enabled [2]. Its basal value is set to 1 per default.
- PML nuclear body scaffold: symbol PML; levels 0-1. PML node represents the PML nuclear body scaffold [1]. It is located in nuclear bodies and functions as a transcription factor and tumor suppressor. It is involved in cell cycle regulation [2, 3]. It is the translocation partner involved in the PML::RARA APL variant, which is sensitive to RA therapy [4]. Its basal value is set to 1 per default.
- PML::RARA fusion protein: symbol PML_RARA; levels 0-1. PML_RARA node represents the fusion protein that results from the aberrant translocation t(15;17) involving the promyelocytic leukemia (PML) gene and the retinoic acid receptor alpha (RARA) gene [1]. It interferes with the normal RARA signalling and blocks myeloid differentiation leading to the accumulation of promyelocytes [2]. This fusion is associated with a form of Acute Promyelocytic Leukaemia which is primarily sensitive and responsive to the Retinoic Acid treatment in combination with chemotherapy or arsenic trioxide [3].
- Zinc finger and BTB domain containing 16: symbol PLZF; levels 0-1. PLZF node represents the protein Zinc finger and BTB domain containing 16, also named PLZF, involved in cell cycle regulation  [1]. It is the translocation partner involved in the PLZF::RARA APL variant, which is resistant to pharmacological doses of RA [2]. It represses MYC expression [3], and is inhibited by Cyclin Dependent Kinase 2 (CDK2) [4].
- PLZF::RARA fusion protein: symbol PLZF_RARA; levels 0-1. PLZF_RARA node represents the fusion protein that results from the aberrant translocation t(11;17) involving the promyelocytic leukemia zinc finger (PLZF) gene and the retinoic acid receptor alpha (RARA) gene [1]. It interferes with the normal RARA signalling and blocks myeloid differentiation leading to the accumulation of promyelocytes. This fusion is associated with a form of Acute Promyelocytic Leukaemia which is primarily resistant to the Retinoic Acid treatment [2, 3].
- Ubiquitin specific peptidase 37: symbol USP37; levels 0-1. USP37 node represents the ubiquitin specific peptidase 37 protein [1]. It is a mediator of G1/S transition by protein deubiquitination, and has been associated with oncogenic mechanisms [2, 3]. Its enzymatic activity regulates PLZF::RARA fusion stability [4].
- Co Activation Complex: symbol CoAct_COMP; levels 0-1. CoAct_COMP node represents the dynamical assembly of epigenetic enzymes and scaffolding proteins which act on promoter and/or enhancer region thereby activating the transcription of target genes. Its components include PHF8 [1] and NCOA1 [2].
- Enhancer of zeste 2 polycomb repressive complex 2 subunit: symbol EZH2; levels 0-1. EZH2 node represents the enhancer of zeste 2 polycomb repressive complex 2 subunit [1], which is the catalitic subunit of the PRC2 complex, and induces the repressive histone mark H3K27me3 on target genes [2]. It is induced by E2F transcription factors [3]. Evidences point towards a non canonical role of EZH2 in the interaction and stabilization of MYC in cancer [4]. In a PLZF::RARA APL mouse model, the non canonical activity of EZH2 sustains the RA-resistant phenotype [5].
- Polycomb repressive complex 2: symbol PRC2; levels 0-1. PRC2 node represents the Polycomb repressive complex 2 [1]. It is an assembly of different protein subunits, including EED and SUZ1.
- Co-repressive complex: symbol CoRep_COMP; levels 0-1. CoRep_COMP node represents the dynamical assembly of epigenetic enzymes and scaffolding proteins, which act on promoter and/or enhancer regions, thereby repressing the transcription of target genes. Its components include KDM1A [1], NCOR1 [2, 3, 4], PRC1 [5, 6], and SUV39H1 [7].
- Cyclin-dependent kinase inhibitor 1A: symbol CDKN1A; levels 0-1. CDKN1A node represents the cyclin-dependent kinase inhibitor 1A, also named p21 [1]. It inhibits the activity of Cyclin/CDK2 and Cyclin/CDK4 complexes [2]. It is repressed by the fusion proteins PML::RARA [3] and PLZF::RARA [4] in APL, and its expression is transactivated in response to RA treatment [5, 6].
- Cyclin dependent kinase inhibitor 1B: symbol CDKN1B; levels 0-1. CDKN1B node represents the cyclin dependent kinase inhibitor 1B, also named p27 [1]. It inhibits CDK2/Cyclin E2 and CDK2/Cyclin A2 complexes, preventing them from phosphorylating their targets [2]. CDKN1B is phosphorylated by CDK2, and SKP2 promotes the degradation of phosphorylated CDKN1B [3].
- Cyclin-dependent kinase inhibitor 2D: symbol CDKN2D; levels 0-1. CDKN2D node represents the cyclin-dependent kinase inhibitor 2D, also named p19 [1]. It prevents the activation of the CDK4 and CDK6 kinases. It is repressed by both PLML::RARA and PLZF::RARA in leukaemia cells [2, 3, 4].
- Retinoblastoma-associated transcriptional corepressor 1: symbol RB1; levels 0-1. RB1 node represents the Retinoblastoma-associated transcriptional corepressor 1 [1]. It is a negative regulator of the cell cycle progression [3]. Its activity is regulated by phosphorylation from many Cyclin/CDK complexes [3]. The active, hypophosphorylated form of the protein binds transcription factor E2F1 and represses its targets [4].
- Tumor protein p53: symbol TP53; levels 0-1. TP53  node represents the tumor protein p53 (TP53) [1]. It is repressed by the fusion proteins PML::RARA [3] and PLZF::RARA [2] in APL, and its expression is transactivated in response to RA treatment.
- S-phase kinase associated protein: symbol SKP2; levels 0-1. SKP2 node represents the S-phase kinase associated protein 2 [1]. It is an important mediator of S-phase entry. It is commonly associated with therapy-resistance phenotypes in leukaemic cells [2, 3, 4, 5].
- MDM2 proto-oncogene: symbol MDM2; levels 0-1. MDM2 node represents the MDM2 proto-oncogene [1]. It promotes tumor formation by targeting TP53 for proteasomal degradation. It is sequestered and inhibited by PML, which favors TP53 stabilization [2].
- Cyclin-dependent kinase Activating Kinase: symbol CAK; levels 0-1. CAK node represents the complex named cyclin-dependent kinase (CDK)-activating kinase (CAK), which is a trimeric enzyme complex composed of CDK7, cyclin H and MAT1 [1]. It is involved in the exit of G1 phase and cell cycle progression, by phosphorylating key components of the network, such as CDK4, CDK6, CDK2 and RB1. The RA-induced G1 arrest is associated with a decreased activity of the complex [2, 3, 4].
- Cyclin A2: symbol CCNA2; levels 0-1. CCNA2 node represents the Cyclin A2 protein, encoded by the CCNA2 gene [1]. It is an important mediator of S-phase entry [2]. It is repressed by PLZF and activated by PLZF::RARA in leukaemia cells [3].
- Cyclin D1: symbol CCND1; levels 0-1. CCND1 node represents the Cyclin D1 protein encoded by the CCND1 gene [1]. It is an important mediator of G1/S transition in complex with CDK4 or CDK6 [2].
- Cyclin E2: symbol CCNE2; levels 0-1. CCNE2 node represents the Cyclin E2 protein, encoded by the CCNE2 gene [1]. It is an important mediator of G1/S transition in complex with CDK2 [2].
- Cyclin-dependent kinase 4 and 6: symbol CDK4_6; levels 0-1. CDK4_6 node represents both the cyclin-dependent kinase 4 and 6 [1, 2]. These proteins participate in the cell cycle regulation, by mean of their serine/threonine kinase activity [3, 4].
- Cyclin-dependent kinase 2: symbol CDK2; levels 0-1. CDK2 node represents the cyclin-dependent kinase 2 [3]. It participates in the cell cycle regulation, by mean of its serine/threonine kinase activity [1, 2].
- E2F1: levels 0-1. E2F1 node represents the E2F transcription factor 1 [1]. It is an important mediator of the cell cycle progression [2]. Its activity is inhibited by PML and RB1 [3, 4]. An E2F transcriptional network was found to be underlying RA resistance in APL mouse model [5].
- MYC proto-oncogene: symbol MYC; levels 0-1. MYC node represents the TF encoded by the MYC proto-oncogene [1]. It is an important mediator of cell cycle progression and cellular transformation [2]. It is repressed by PLZF [3], and transactivated by the PLZF::RARA fusion [4]. It is repressed by C/EBPalpha during granulopoiesis [5, 6]. Evidences point towards a non canonical role of EZH2 in the interaction and stabilization of MYC in cancer [7].
- Early growth response 1 gene: symbol EGR1; levels 0-1. EGR1 node represents the early growth response 1 protein [1]. It is an important mediator of quiescence and differentiation in haematopoietic cells. Its expression is increased under high levels of RA in APL cells [2].
- Dual specificity phosphatase 6: symbol DUSP6; levels 0-1. DUSP6 node represents the dual specificity phosphatase 6 [1]. It negatively regulates MAP-kinases, which are associated with cellular proliferation and differentiation. It is activated by PLZF and repressed by PLZF::RARA in leukaemia cells [2, 3].
- JunB proto-oncogene: symbol JUNB; levels 0-1. JUNB node represents the JunB proto-oncogene [1]. It is an important mediator of quiescence and differentiation in haematopoietic cells [2].
- Oct1 transcription factor: symbol POU2F1; levels 0-1. POU2F1 node represents the POU class 2 homeobox 1 transcription factor, also named OCT1 [1]. It is required for the SPI1 transactivation [2]. It has a basal value equal to 1.
- GATA binding protein 2: symbol GATA2; levels 0-1. GATA2 node represents the GATA binding protein 2 [1], which is an important mediator involved in the development and proliferation of hematopoietic cells. The formation of a complex with PML protein potentiates its transactivation capacity [2].
- RUNX Family Transcription Factor 1: symbol RUNX1; levels 0-1. RUNX1 node represents the RUNX Family Transcription Factor 1 [1]. It is involved in the development of normal hematopoiesis. It is repressed by the PLZF::RARA translocation protein [2].
- SPI1: levels 0-1. SPI1 node represents the protein encoded by the Spi-1 proto-oncogene, also named PU1 [1], which is an important mediator of myeloid differentiation. SPI1 activity is repressed by PML::RARA and PLZF::RARA fusion proteins in APL [2, 3, 4].
- C/EBPalpha and C/EBPbeta: symbol CEBPAB; levels 0-1. CEBPAB node represents both the C/EBPalpha and C/EBPbeta proteins [1, 2], which are important mediators of myeloid differentiation. C/EBPalpha activity is repressed by PML::RARA and PLZF::RARA fusion proteins in APL [3, 4, 5, 6].
- C/EBPepsilon: symbol CEBPE; levels 0-1. CEBPE node represents the C/EBPepsilon protein [1], which is an important mediator of myeloid differentiation. C/EBPepsilon is target of repression by PML::RARA and PLZF::RARA fusion proteins in APL [2, 3].
- Retinoic acid receptor beta: symbol RARB; levels 0-1. RARB node represents the retinoic acid receptor beta [1]. It binds retinoic acid which mediates terminal myeloid differentiation.

Logical rules
- PML nuclear body scaffold: level 1 if not CDK2; otherwise 0
   inputs: Cyclin-dependent kinase 2 (inhibits)
- PML::RARA fusion protein: level 1 if PML_RARAg and CAK; otherwise 0
   inputs: Cyclin-dependent kinase Activating Kinase (activates), PML::RARA fusion gene (activates)
- Zinc finger and BTB domain containing 16: level 1 if GATA2 and not CDK2; otherwise 0
   inputs: Cyclin-dependent kinase 2 (inhibits), GATA binding protein 2 (activates)
- PLZF::RARA fusion protein: level 1 if PLZF_RARAg and USP37 and CAK; otherwise 0
   inputs: Cyclin-dependent kinase Activating Kinase (activates), PLZF::RARA fusion gene (activates), Ubiquitin specific peptidase 37 (activates)
- Ubiquitin specific peptidase 37: level 1 if E2F1 and not RB1; otherwise 0
   inputs: Retinoblastoma-associated transcriptional corepressor 1 (inhibits), E2F1 (activates)
- Enhancer of zeste 2 polycomb repressive complex 2 subunit: level 1 if MYC or GATA2 or (E2F1 and not RB1); otherwise 0
   inputs: MYC proto-oncogene (activates), Retinoblastoma-associated transcriptional corepressor 1 (inhibits), GATA binding protein 2 (activates), E2F1 (activates)
- Polycomb repressive complex 2: level 1 if EZH2 and CDK2; otherwise 0
   inputs: Cyclin-dependent kinase 2 (activates), Enhancer of zeste 2 polycomb repressive complex 2 subunit (activates)
- Cyclin-dependent kinase inhibitor 1A: level 1 if ((RARA and CoAct_COMP and not PRC2 and not CoRep_COMP) or CEBPAB or TP53) and not MYC and not (PML_RARA or PLZF_RARA); level 1 if RA and RARA and CoAct_COMP and not (PML_RARA or PLZF_RARA); level 1 if RA:2 and RARA and CoAct_COMP and not PLZF_RARA; otherwise 0
   inputs: Co Activation Complex (activates), MYC proto-oncogene (inhibits), PML::RARA fusion protein (inhibits), Tumor protein p53 (activates), C/EBPalpha and C/EBPbeta (activates), Retinoic Acid (regulates), Retinoic Acid Receptor (activates), Co-repressive complex (inhibits), PLZF::RARA fusion protein (inhibits), Polycomb repressive complex 2 (inhibits)
- Cyclin dependent kinase inhibitor 1B: level 1 if not MYC and not SKP2 and not ((CCNE2 or CCNA2) and CDK2); otherwise 0
   inputs: Cyclin-dependent kinase 2 (inhibits), Cyclin E2 (inhibits), MYC proto-oncogene (inhibits), S-phase kinase associated protein (inhibits), Cyclin A2 (inhibits)
- Cyclin-dependent kinase inhibitor 2D: level 1 if RA and RARA and CoAct_COMP and not (PML_RARA or PLZF_RARA); level 1 if RARA and CoAct_COMP and not (CoRep_COMP or PRC2) and not (PML_RARA or PLZF_RARA); otherwise 0
   inputs: Co Activation Complex (activates), PML::RARA fusion protein (inhibits), Retinoic Acid (activates), Retinoic Acid Receptor (activates), Co-repressive complex (inhibits), PLZF::RARA fusion protein (inhibits), Polycomb repressive complex 2 (inhibits)
- Retinoblastoma-associated transcriptional corepressor 1: level 1 if PML and not PML_RARA and CDKN1B and (not CAK or not (CCND1 and CDK4_6) or not ((CCNA2 or CCNE2) and CDK2)); otherwise 0
   inputs: Cyclin-dependent kinase 2 (inhibits), Cyclin-dependent kinase Activating Kinase (inhibits), Cyclin E2 (inhibits), PML::RARA fusion protein (inhibits), Cyclin D1 (inhibits), PML nuclear body scaffold (activates), Cyclin dependent kinase inhibitor 1B (activates), Cyclin-dependent kinase 4 and 6 (inhibits), Cyclin A2 (inhibits)
- Tumor protein p53: level 1 if ((PML and not PML_RARA) or MYC) and not (MDM2 or PLZF_RARA); otherwise 0
   inputs: MYC proto-oncogene (activates), PML::RARA fusion protein (inhibits), PML nuclear body scaffold (activates), MDM2 proto-oncogene (inhibits), PLZF::RARA fusion protein (inhibits)
- S-phase kinase associated protein: level 1 if MYC and (PML_RARA or PLZF_RARA or not GATA2); otherwise 0
   inputs: MYC proto-oncogene (activates), PML::RARA fusion protein (activates), GATA binding protein 2 (inhibits), PLZF::RARA fusion protein (activates)
- MDM2 proto-oncogene: level 1 if not PML or PML_RARA; otherwise 0
   inputs: PML::RARA fusion protein (activates), PML nuclear body scaffold (inhibits)
- Cyclin-dependent kinase Activating Kinase: level 1 if MYC; otherwise 0
   inputs: MYC proto-oncogene (activates)
- Cyclin A2: level 1 if (MYC or (E2F1 and not RB1)) and (PLZF_RARA or not PLZF); otherwise 0
   inputs: Zinc finger and BTB domain containing 16 (inhibits), MYC proto-oncogene (activates), Retinoblastoma-associated transcriptional corepressor 1 (inhibits), PLZF::RARA fusion protein (activates), E2F1 (activates)
- Cyclin D1: level 1 if MYC or (E2F1 and not RB1); otherwise 0
   inputs: MYC proto-oncogene (activates), Retinoblastoma-associated transcriptional corepressor 1 (inhibits), E2F1 (activates)
- Cyclin E2: level 1 if MYC or (E2F1 and not RB1); otherwise 0
   inputs: MYC proto-oncogene (activates), Retinoblastoma-associated transcriptional corepressor 1 (inhibits), E2F1 (activates)
- Cyclin-dependent kinase 4 and 6: level 1 if MYC and (CCND1 or CAK) and not (CDKN2D or CDKN1A); otherwise 0
   inputs: Cyclin-dependent kinase Activating Kinase (activates), MYC proto-oncogene (activates), Cyclin-dependent kinase inhibitor 2D (inhibits), Cyclin D1 (activates), Cyclin-dependent kinase inhibitor 1A (inhibits)
- Cyclin-dependent kinase 2: level 1 if (CCNE2 or CCNA2) and CAK and not (CDKN1A or CDKN1B); otherwise 0
   inputs: Cyclin-dependent kinase Activating Kinase (activates), Cyclin E2 (activates), Cyclin dependent kinase inhibitor 1B (inhibits), Cyclin-dependent kinase inhibitor 1A (inhibits), Cyclin A2 (activates)
- E2F1: level 1 if MYC and (PML_RARA or not (PML and RB1)) and not CDKN1A; otherwise 0
   inputs: MYC proto-oncogene (activates), Retinoblastoma-associated transcriptional corepressor 1 (inhibits), PML::RARA fusion protein (activates), PML nuclear body scaffold (inhibits), Cyclin-dependent kinase inhibitor 1A (inhibits)
- MYC proto-oncogene: level 1 if E2F1 and not RB1 and EZH2 and (PML_RARA or PLZF_RARA or not PML) and (PLZF_RARA or not PLZF) and not CEBPAB; otherwise 0
   inputs: Zinc finger and BTB domain containing 16 (inhibits), Retinoblastoma-associated transcriptional corepressor 1 (inhibits), PML::RARA fusion protein (activates), PML nuclear body scaffold (inhibits), C/EBPalpha and C/EBPbeta (inhibits), Enhancer of zeste 2 polycomb repressive complex 2 subunit (activates), PLZF::RARA fusion protein (activates), E2F1 (activates)
- Early growth response 1 gene: level 1 if TP53 or JUNB; otherwise 0
   inputs: Tumor protein p53 (activates), JunB proto-oncogene (activates)
- Dual specificity phosphatase 6: level 1 if not PLZF_RARA and PLZF; otherwise 0
   inputs: Zinc finger and BTB domain containing 16 (activates), PLZF::RARA fusion protein (inhibits)
- JunB proto-oncogene: level 1 if (EGR1 or MYC or SPI1) and not PML_RARA; level 1 if RA and SPI1 and PML_RARA; otherwise 0
   inputs: SPI1 (activates), MYC proto-oncogene (activates), PML::RARA fusion protein (inhibits), Retinoic Acid (activates), Early growth response 1 gene (activates)
- GATA binding protein 2: level 1 if PML and not SPI1; otherwise 0
   inputs: SPI1 (inhibits), PML nuclear body scaffold (activates)
- RUNX Family Transcription Factor 1: level 1 if not PLZF_RARA; otherwise 0
   inputs: PLZF::RARA fusion protein (inhibits)
- SPI1: level 1 if (SPI1 or CEBPAB) and POU2F1 and PLZF and not GATA2 and not (PML_RARA or PLZF_RARA); level 1 if RA and RARA and not (PML_RARA or PLZF_RARA); otherwise 0
   inputs: SPI1 (activates), Zinc finger and BTB domain containing 16 (activates), PML::RARA fusion protein (inhibits), C/EBPalpha and C/EBPbeta (activates), Oct1 transcription factor (activates), Retinoic Acid (activates), GATA binding protein 2 (inhibits), Retinoic Acid Receptor (activates), PLZF::RARA fusion protein (inhibits)
- C/EBPalpha and C/EBPbeta: level 1 if RA and RARA and CoAct_COMP and not (PML_RARA or PLZF_RARA); level 1 if (SPI1 or (RARA and CoAct_COMP and not CoRep_COMP and not PRC2)) and not PLZF and not (PLZF_RARA or PML_RARA); otherwise 0
   inputs: Co Activation Complex (activates), SPI1 (activates), Zinc finger and BTB domain containing 16 (inhibits), PML::RARA fusion protein (inhibits), Retinoic Acid (activates), Retinoic Acid Receptor (activates), Co-repressive complex (inhibits), PLZF::RARA fusion protein (inhibits), Polycomb repressive complex 2 (inhibits)
- C/EBPepsilon: level 1 if SPI1 and PML and not (PML_RARA or PLZF_RARA or CoRep_COMP); level 1 if RA and SPI1 and PML and RARA and CoAct_COMP and not (PML_RARA or PLZF_RARA); level 1 if RA:2 and SPI1 and PML and RARA and CoAct_COMP and not PLZF_RARA; otherwise 0
   inputs: Co Activation Complex (activates), SPI1 (activates), PML::RARA fusion protein (inhibits), PML nuclear body scaffold (activates), Retinoic Acid (regulates), Retinoic Acid Receptor (activates), Co-repressive complex (inhibits), PLZF::RARA fusion protein (inhibits)
- Retinoic acid receptor beta: level 1 if RA and RARA and CoAct_COMP and not (PML_RARA or PLZF_RARA); level 1 if RARA and CoAct_COMP and not (CoRep_COMP or PRC2) and not (PML_RARA or PLZF_RARA); otherwise 0
   inputs: Co Activation Complex (activates), PML::RARA fusion protein (inhibits), Retinoic Acid (activates), Retinoic Acid Receptor (activates), Co-repressive complex (inhibits), PLZF::RARA fusion protein (inhibits), Polycomb repressive complex 2 (inhibits)